MNXR194678: reaction in the MetaNetX namespace

Reaction: reduced [NADPH--hemoprotein reductase] + dodecanoate + O2 = oxidized [NADPH--hemoprotein reductase] + 9-hydroxydodecanoate + H2O
Not balanced or not checked.

The same reaction in each source database:
- Rhea 66872: dodecanoate + reduced [NADPH--hemoprotein reductase] + O2 = 9-hydroxydodecanoate + oxidized [NADPH--hemoprotein reductase] + H2O + H(+)
